Relations of Homo sapiens USP32P3 in Comparative Toxicogenomics Database, through Pathway Commons

USP32P3 is affected by acrylamide [PMID 32763439]; aristolochic acid A [PMID 33212167].